Left side:
- methyl 8-{[beta-D-galactosyl-(1->3)-N-acetyl-beta-D-glucosamyl]oxy}nonanoate [methyl 8-{[β-D-galactosyl-(1→3)-N-acetyl-β-D-glucosamyl]oxy}nonanoate]: CHEBI:145976; formula C24H43NO13, charge 0; SMILES COC(=O)CCCCCCCCO[C@@H]1O[C@H](CO)[C@@H](O)[C@H](O[C@@H]2O[C@H](CO)[C@H](O)[C@H](O)[C@H]2O)[C@H]1NC(C)=O
- GDP-beta-L-fucose [GDP-β-L-fucose(2−)]: CHEBI:57273; formula C16H23N5O15P2, charge -2; SMILES C[C@@H]1O[C@H](OP(=O)([O-])OP(=O)([O-])OC[C@H]2O[C@@H](n3cnc4c(=O)[nH]c(N)nc43)[C@H](O)[C@@H]2O)[C@@H](O)[C@H](O)[C@@H]1O
Right side:
- methyl 8-{[beta-D-galactosyl-(1->3)-[alpha-L-fucosyl-(1->4)]-N-acetyl-beta-D-glucosaminyl]oxy}nonanoate [methyl 8-{[β-D-galactosyl-(1→3)-[α-L-fucosyl-(1→4)]-N-acetyl-β-D-glucosaminyl]oxy}nonanoate]: CHEBI:145977; formula C30H53NO17, charge 0; SMILES COC(=O)CCCCCCCCO[C@@H]1O[C@H](CO)[C@@H](O[C@@H]2O[C@@H](C)[C@@H](O)[C@@H](O)[C@@H]2O)[C@H](O[C@@H]2O[C@H](CO)[C@H](O)[C@H](O)[C@H]2O)[C@H]1NC(C)=O
- GDP [GDP(3−)]: CHEBI:58189; formula C10H12N5O11P2, charge -3; SMILES Nc1nc2c(ncn2[C@@H]2O[C@H](COP(=O)([O-])OP(=O)([O-])[O-])[C@@H](O)[C@H]2O)c(=O)[nH]1
- H(+) [hydron]: CHEBI:15378; formula H, charge 1; SMILES [H+]
Reaction SMILES (left to right): COC(=O)CCCCCCCCO[C@@H]1O[C@H](CO)[C@@H](O)[C@H](O[C@@H]2O[C@H](CO)[C@H](O)[C@H](O)[C@H]2O)[C@H]1NC(C)=O.C[C@@H]1O[C@H](OP(=O)([O-])OP(=O)([O-])OC[C@H]2O[C@@H](N3/C=N\C4=C3N=C(N)NC4=O)[C@H](O)[C@@H]2O)[C@@H](O)[C@H](O)[C@@H]1O>>COC(=O)CCCCCCCCO[C@@H]1O[C@H](CO)[C@@H](O[C@@H]2O[C@@H](C)[C@@H](O)[C@@H](O)[C@@H]2O)[C@H](O[C@@H]2O[C@H](CO)[C@H](O)[C@H](O)[C@H]2O)[C@H]1NC(C)=O.NC1=NC2=C(N=CN2[C@@H]2O[C@H](COP(=O)([O-])OP(=O)([O-])[O-])[C@@H](O)[C@H]2O)C(=O)N1.[H+]
Status: approved, chemically balanced.

Literature: PMID:7721776

These participants make up RHEA:62848: methyl 8-{[beta-D-galactosyl-(1->3)-N-acetyl-beta-D-glucosamyl]oxy}nonanoate + GDP-beta-L-fucose = methyl 8-{[beta-D-galactosyl-(1->3)-[alpha-L-fucosyl-(1->4)]-N-acetyl-beta-D-glucosaminyl]oxy}nonanoate + GDP + H(+)
Gene Ontology function: GO:0017060 3-galactosyl-N-acetylglucosaminide 4-alpha-L-fucosyltransferase activity
Specific form of: a beta-D-galactosyl-(1->3)-N-acetyl-beta-D-glucosaminyl derivative + GDP-beta-L-fucose = a beta-D-galactosyl-(1->3)-[alpha-L-fucosyl-(1->4)]-N-acetyl-beta-D-glucosaminyl derivative + GDP + H(+) (RHEA:23628)
